Cyclopropanecarboxylate degradation pathway (EAWAG Biocatalysis/Biodegradation Database)

Cyclopropanecarboxylate, like other compounds containing cyclopropane ring, is a highly strained aliphatic compound. Cyclopropane rings can be found both in nature (e.g. in pyrethrins and hypoglycins), as well as in some synthetic compounds such as miticides, herbicides, and drugs (Toraya, 2004).
The bacterium Rhodococcus rhodochrous can use cyclopropanecarboxylate as its sole source of carbon and energy. Cyclopropanecarboxylate is converted to 3-Hydroxybutyryl-CoA via cyclopropanecarboxyl-CoA. 3-Hydroxybutyryl-CoA is further consumed by the process of oxidative degradation. The cyclopropanecarboxylate ring opening reaction is still being researched and the enzyme for it is yet to be characterized. However Toraya et al., (2004) have shown that the enzyme acting on cyclopropanecarboxyl-CoA is inducible. Formation of an intermediate crotonyl-CoA is also proposed but no evidence is provided.
Organisms known to start this pathway: Rhodococcus rhodochrous.

Reactions in order from the starting compound:
1. Cyclopropanecarboxylate + CoASH + ATP => Cyclopropanecarboxyl-CoA + OH- + ADP/AMP + Pi/PPi; catalysed by cyclopropanecarboxylate-CoA ligase (EC 6.2.1.-); reference: Toraya T, Oka T, Ando M, Yamanishi M, Nishihara H. Appl Environ Microbiol (2004) 70(1): 224-8.
2. Cyclopropanecarboxyl-CoA => Crotonoyl-CoA; catalysed by cyclopropanecarboxyl-CoA decyclase (EC 5.5.1.-); rule bt0306: Cyclopropanecarboxylate derivative to Crotonate derivative; reference: Toraya T, Oka T, Ando M, Yamanishi M, Nishihara H. Appl Environ Microbiol (2004) 70(1): 224-8.
3. Crotonoyl-CoA + H2O => (3S)-3-Hydroxybutyryl-CoA; catalysed by enoyl-CoA hydratase (EC 4.2.1.17); rule bt0335: trans-D2-Enoyl-CoA to 3-Hydroxyacyl-CoA; reference: Kurosawa T, Sato M, Yoshimura T, Jiang LL, Hashimoto T, Tohma M. Biol Pharm Bull (1997) 20(3): 295-7.
Shares reactions with the pathways: Benzoate (anaerobic).

Text map:
        Cyclopropanecarboxylate
        Rhodococcus rhodochrous
                  |
                  | cyclopropanecarboxy
                  | late-CoA ligase
                  |
                  v
       Cyclopropanecarboxyl-CoA
                  |
                  | cyclopropanecarboxyl-
                  | CoA decyclase
                  |
                  v
           [Crotonoyl-CoA]
                  |
                  | enoyl-CoA
                  | hydratase
                  |
                  v
      (3S)-3-Hydroxybutyryl-CoA
                  |
                  |
                  |
                  v
                to the
               Benzoate
             (anaerobic)
               Pathway